Drug: Lisinopril (USP)
KEGG drug D00362
Also called: Lisinopril hydrate (JP18); Lisinopril dihydrate; Prinivil (TN); Zestril (TN)

Properties:
Formula: C21H31N3O5. 2H2O
Exact mass: 441.2475
Mol weight: 441.52

Efficacy:
Antihypertensive, Angiotensin-converting enzyme inhibitor

Diseases:
Hypertension

Targets:
ACE (CD143)

Pathways of the targets:
Renin-angiotensin system (hsa04614)

Class:
Cardiovascular agent
DG01925  Renin-angiotensin system inhibitor
DG01501  Angiotensin-converting enzyme inhibitor
DG03231  Antihypertensive
DG01501  Angiotensin-converting enzyme inhibitor

Products:
LISINOPRIL (A-S Medication Solutions), LISINOPRIL (A-S Medication Solutions), LISINOPRIL (A-S Medication Solutions), LISINOPRIL (A-S Medication Solutions), LISINOPRIL (A-S Medication Solutions), LISINOPRIL (A-S Medication Solutions), LISINOPRIL (A-S Medication Solutions), LISINOPRIL (A-S Medication Solutions), LISINOPRIL (A-S Medication Solutions), LISINOPRIL (A-S Medication Solutions), LISINOPRIL (A-S Medication Solutions), LISINOPRIL (A-S Medication Solutions), LISINOPRIL (A-S Medication Solutions), LISINOPRIL (A-S Medication Solutions), LISINOPRIL (A-S Medication Solutions), LISINOPRIL (A-S Medication Solutions), LISINOPRIL (A-S Medication Solutions), LISINOPRIL (Actavis Pharma), LISINOPRIL (American Health Packaging), LISINOPRIL (American Health Packaging), LISINOPRIL (Aphena Pharma Solutions - Tennessee), LISINOPRIL (Aphena Pharma Solutions - Tennessee), LISINOPRIL (Aphena Pharma Solutions - Tennessee), LISINOPRIL (Aphena Pharma Solutions - Tennessee), LISINOPRIL (Aphena Pharma Solutions - Tennessee), LISINOPRIL (Aphena Pharma Solutions - Tennessee), LISINOPRIL (Aphena Pharma Solutions - Tennessee), LISINOPRIL (Aphena Pharma Solutions - Tennessee), LISINOPRIL (Aphena Pharma Solutions - Tennessee), LISINOPRIL (Aphena Pharma Solutions - Tennessee), LISINOPRIL (Aphena Pharma Solutions - Tennessee), LISINOPRIL (Aphena Pharma Solutions - Tennessee), LISINOPRIL (Aphena Pharma Solutions - Tennessee), LISINOPRIL (Aphena Pharma Solutions - Tennessee), LISINOPRIL (Asclemed USA), LISINOPRIL (Aurobindo Pharma Limited), LISINOPRIL (BluePoint Laboratories), LISINOPRIL (Bryant Ranch Prepack), LISINOPRIL (Bryant Ranch Prepack), LISINOPRIL (Bryant Ranch Prepack), LISINOPRIL (Bryant Ranch Prepack), LISINOPRIL (Bryant Ranch Prepack), LISINOPRIL (Bryant Ranch Prepack), LISINOPRIL (Bryant Ranch Prepack), LISINOPRIL (Bryant Ranch Prepack), LISINOPRIL (Bryant Ranch Prepack), LISINOPRIL (Bryant Ranch Prepack), LISINOPRIL (Bryant Ranch Prepack), LISINOPRIL (Bryant Ranch Prepack), LISINOPRIL (Bryant Ranch Prepack), LISINOPRIL (Camber Pharmaceuticals), LISINOPRIL (Camber Pharmaceuticals), LISINOPRIL (Cardinal Health 107), LISINOPRIL (Cardinal Health 107), LISINOPRIL (Chartwell RX), LISINOPRIL (Coupler LLC), LISINOPRIL (Coupler LLC), LISINOPRIL (Coupler LLC), LISINOPRIL (Coupler LLC), LISINOPRIL (Exelan Pharmaceuticals), LISINOPRIL (Exelan Pharmaceuticals), LISINOPRIL (Heritage Pharmaceuticals Inc. d/b/a Avet Pharmaceuticals Inc.(780779901)), LISINOPRIL (Legacy Pharmaceutical Packaging), LISINOPRIL (Legacy Pharmaceutical Packaging), LISINOPRIL (Legacy Pharmaceutical Packaging), LISINOPRIL (Legacy Pharmaceutical Packaging), LISINOPRIL (Lupin Pharmaceuticals), LISINOPRIL (Major Pharmaceuticals), LISINOPRIL (NCS HealthCare of KY), LISINOPRIL (NCS HealthCare of KY), LISINOPRIL (Northwind Pharmaceuticals), LISINOPRIL (Northwind Pharmaceuticals), LISINOPRIL (Northwind Pharmaceuticals), LISINOPRIL (Northwind Pharmaceuticals), LISINOPRIL (Northwind Pharmaceuticals), LISINOPRIL (Northwind Pharmaceuticals), LISINOPRIL (Northwind Pharmaceuticals), LISINOPRIL (Northwind Pharmaceuticals), LISINOPRIL (Northwind Pharmaceuticals), LISINOPRIL (Northwind Pharmaceuticals), LISINOPRIL (Northwind Pharmaceuticals), LISINOPRIL (Northwind Pharmaceuticals), LISINOPRIL (NuCare Pharmaceuticals), LISINOPRIL (NuCare Pharmaceuticals), LISINOPRIL (NuCare Pharmaceuticals), LISINOPRIL (NuCare Pharmaceuticals), LISINOPRIL (NuCare Pharmaceuticals), LISINOPRIL (NuCare Pharmaceuticals), LISINOPRIL (NuCare Pharmaceuticals), LISINOPRIL (NuCare Pharmaceuticals), LISINOPRIL (NuCare Pharmaceuticals), LISINOPRIL (NuCare Pharmaceuticals), LISINOPRIL (NuCare Pharmaceuticals), LISINOPRIL (NuCare Pharmaceuticals), LISINOPRIL (NuCare Pharmaceuticals), LISINOPRIL (NuCare Pharmaceuticals), LISINOPRIL (NuCare Pharmaceuticals), LISINOPRIL (NuCare Pharmaceuticals), LISINOPRIL (NuCare Pharmaceuticals), LISINOPRIL (NuCare Pharmaceuticals), LISINOPRIL (NuCare Pharmaceuticals), LISINOPRIL (PD-Rx Pharmaceuticals), LISINOPRIL (PD-Rx Pharmaceuticals), LISINOPRIL (PD-Rx Pharmaceuticals), LISINOPRIL (PD-Rx Pharmaceuticals), LISINOPRIL (PD-Rx Pharmaceuticals), LISINOPRIL (PD-Rx Pharmaceuticals), LISINOPRIL (PD-Rx Pharmaceuticals), LISINOPRIL (PD-Rx Pharmaceuticals), LISINOPRIL (Preferred Pharmaceuticals), LISINOPRIL (Preferred Pharmaceuticals), LISINOPRIL (Preferred Pharmaceuticals), LISINOPRIL (Preferred Pharmaceuticals), LISINOPRIL (Preferred Pharmaceuticals), LISINOPRIL (Preferred Pharmaceuticals), LISINOPRIL (Preferred Pharmaceuticals), LISINOPRIL (Preferred Pharmaceuticals), LISINOPRIL (Proficient Rx LP), LISINOPRIL (Proficient Rx LP), LISINOPRIL (Proficient Rx LP), LISINOPRIL (Proficient Rx LP), LISINOPRIL (Proficient Rx LP), LISINOPRIL (Proficient Rx LP), LISINOPRIL (Proficient Rx LP), LISINOPRIL (Proficient Rx LP), LISINOPRIL (Proficient Rx LP), LISINOPRIL (Proficient Rx LP), LISINOPRIL (Proficient Rx LP), LISINOPRIL (Proficient Rx LP), LISINOPRIL (QPharma), LISINOPRIL (QPharma), LISINOPRIL (QPharma), LISINOPRIL (QPharma), LISINOPRIL (QPharma), LISINOPRIL (QPharma), LISINOPRIL (QPharma), LISINOPRIL (Quality Care Products LLC), LISINOPRIL (Quality Care Products LLC), LISINOPRIL (Quallent Pharmaceuticals Health LLC), LISINOPRIL (REMEDYREPACK), LISINOPRIL (REMEDYREPACK), LISINOPRIL (REMEDYREPACK), LISINOPRIL (REMEDYREPACK), LISINOPRIL (REMEDYREPACK), LISINOPRIL (REMEDYREPACK), LISINOPRIL (REMEDYREPACK), LISINOPRIL (REMEDYREPACK), LISINOPRIL (REMEDYREPACK), LISINOPRIL (REMEDYREPACK), LISINOPRIL (REMEDYREPACK), LISINOPRIL (RedPharm Drug), LISINOPRIL (RedPharm Drug), LISINOPRIL (RedPharm Drug), LISINOPRIL (Redpharm Drug), LISINOPRIL (Redpharm Drug), LISINOPRIL (Solco healthcare U.S.), LISINOPRIL (Solco healthcare U.S.), LISINOPRIL (St. Mary's Medical Park Pharmacy), LISINOPRIL (St. Mary's Medical Park Pharmacy), LISINOPRIL (St. Mary's Medical Park Pharmacy), LISINOPRIL (St. Mary's Medical Park Pharmacy), LISINOPRIL (St. Mary's Medical Park Pharmacy), LISINOPRIL (XLCare Pharmaceuticals)

Classification:
Anatomical Therapeutic Chemical (ATC) classification > C CARDIOVASCULAR SYSTEM > C09 AGENTS ACTING ON THE RENIN-ANGIOTENSIN SYSTEM > C09A ACE INHIBITORS, PLAIN > C09AA ACE inhibitors, plain > C09AA03 Lisinopril
USP drug classification > Cardiovascular Agents > Angiotensin-converting Enzyme (ACE) Inhibitors > Lisinopril
Therapeutic category of drugs in Japan > 2  Agents affecting individual organs > 21  Cardiovascular agents > 214  Antihypertensives > 2144  Angiotensin converting enzyme inhibitors
Therapeutic category of drugs in Japan > 2  Agents affecting individual organs > 21  Cardiovascular agents > 217  Vasodilators > 2179  Others
Drug groups > Cardiovascular agent > DG01925  Renin-angiotensin system inhibitor > DG01501  Angiotensin-converting enzyme inhibitor > DG00336  Lisinopril
Drug groups > Cardiovascular agent > DG03231  Antihypertensive > DG01501  Angiotensin-converting enzyme inhibitor > DG00336  Lisinopril
Drug classes > Cardiovascular agent > DG01501  Angiotensin-converting enzyme inhibitor
Drug classes > Cardiovascular agent > DG03231  Antihypertensive
Target-based classification of drugs > Peptidases and inhibitors > Metallo peptidases > Family M2 > ACE (CD143)
Drugs listed in the Japanese Pharmacopoeia > Chemicals

Comment:
Therapeutic category: 2144 2179
ATC code: C09AA03
Chemical structure group: DG00336
Product (DG00336): D00362<JP/US>
Product (mixture): D10268<US>

Cross-references:
CAS: 83915-83-7
PubChem: 7847428
LigandBox: D00362
